Pathway figure: TGFB signalling acts as a molecular brake of myoblast fusion
Paper: TGFβ signalling acts as a molecular brake of myoblast fusion. Julie Melendez, et al. Nat Commun. 2021;12:749. PMC7854724, F6
Text mining of the figure suggests these Homo sapiens genes: TGFBR2, TGFBR1, SMAD4, SMAD2, SMAD3

Caption: Prior to fusion, myocytes originating from the DML (in orange) express the ligand TGFB3, the effectors SMAD 3, & 4 and the receptor TGFBR1. They are competent to fuse. Myoblasts originating from the posterior or anterior borders of the somite (in blue) express TGFBR2. Upon fusion of myoblasts to DML-derived myocytes, membrane merging of the fusion partners allow the activation of the TGFβ pathway by a receptor heterodimer complementation mechanism (in purple), ultimately leading to a temporary inhibition of fusion of another myoblast. The process of fusion is likely reinitiated after RAB-mediated receptor degradation.
